Pathway figure: Ethnomedicinal uses of Indian spices used for cancer treatment: A treatise on structure-activity relationship and signaling pathways
Paper: Ethnomedicinal uses of Indian spices used for cancer treatment: A treatise on structure-activity relationship and signaling pathways. Neetu Singh, et al. Curr Res Food Sci. 2022;5:1845-1872. PMC9579211, F6
Text mining of the figure suggests these Homo sapiens genes: ADAM10, ADAM17, NTM
Text mining of the figure suggests these Mus musculus genes: Adam10, Adam17, Ntm, Csl

Caption: Overview of Notch signaling pathway.
